Target: C14orf93
Organism: Homo sapiens
Identifier: Q9H972
Protein name: Uncharacterized protein C14orf93

Regulation collected from pathway and interaction resources:
AR (Androgen receptor) regulates transcription of C14orf93 [HTRIdb; PMID 20610535]
FOXP3 (Forkhead box protein P3) regulates transcription of C14orf93 [HTRIdb; PMID 20554955]
Binding partners, no direction known: MRFAP1 [HINT, IntAct; PMID 33961781, 25416956]

Intercellular roles and location: ecm, extracellular, intracellular, secreted